3-keto-L-gulonate 6-phosphate decarboxylase UlaD (3-keto-L-gulonate-6-phosphate decarboxylase ulaD, ulaD, UniProt P39304)

Organism: Escherichia coli K-12
EC: 4.1.1.85

Function
Involved in magnesium ion binding. Catalyzes the decarboxylation of 3-keto-L-gulonate-6-P into L-xylulose-5-P. Is involved in the anaerobic L-ascorbate utilization.

Reactions catalysed
3-keto-L-gulonate 6-phosphate + Hydrogen Ion => L-xylulose -5-phosphate + Carbon dioxide